ophiobolin F biosynthesis

3 reactions in ModelSEED biochemistry, ordered through shared intermediates.

1. trans,trans-Farnesyl-diphosphate:isopentenyl-diphosphate farnesyltranstransferase (rxn01486): Isopentenyldiphosphate + Farnesyldiphosphate => PPi + Geranylgeranyl diphosphate. EC 2.5.1.29
2. geranylgeranyl-diphosphate:isopentenyl-diphosphate transtransferase (rxn05287): Isopentenyldiphosphate + Geranylgeranyl diphosphate => PPi + pendp. EC 2.5.1.81
3. unnamed reaction (rxn41162): H2O + pendp => PPi + Ophiobolene. EC 4.2.3.145

Classes: Sesterterpenoid Biosynthesis; Terpenoid Biosynthesis; Secondary Metabolite Biosynthesis

Contains: geranylgeranyl diphosphate biosynthesis